Organism: Mycolicibacterium smegmatis (strain ATCC 700084 / mc(2)155) (Mycobacterium smegmatis)

Member: KsdD-like steroid dehydrogenase MSMEG_5835, gene MSMEG_5835, UniProt A0R4H4, EC 1.3.99.-
  Cofactors: FAD
  Function: Able to catalyze the elimination of the C-1 and C-2 hydrogen atoms of the A-ring from the polycyclic ring structure of 3-ketosteroids, but the ketosteroid dehydrogenase activity is low compared to KsdD in the cholesterol degradation process. The low activity could be due to different substrate specificity.
Member: 3-ketosteroid-9-alpha-monooxygenase, oxygenase component, gene kshA (MSMEG_5925), UniProt A0R4R3, EC 1.14.15.30
  androsta-1,4-diene-3,17-dione + 2 reduced [2Fe-2S]-[ferredoxin] + O2 + 2 H(+) = 9alpha-hydroxyandrosta-1,4-diene-3,17-dione + 2 oxidized [2Fe-2S]-[ferredoxin] + H2O [RHEA:32199]
  Cofactors: [2Fe-2S] cluster, Fe cation
  Evidence for the pathway: by similarity
Member: 3-ketosteroid-9-alpha-monooxygenase, ferredoxin reductase component, gene kshB (MSMEG_6039), UniProt A0R525, EC 1.14.15.30
  androsta-1,4-diene-3,17-dione + 2 reduced [2Fe-2S]-[ferredoxin] + O2 + 2 H(+) = 9alpha-hydroxyandrosta-1,4-diene-3,17-dione + 2 oxidized [2Fe-2S]-[ferredoxin] + H2O [RHEA:32199]
  Cofactors: FAD, [2Fe-2S] cluster
  Evidence for the pathway: by similarity

Pathway: steroid biosynthesis (lipid metabolism) in Mycolicibacterium smegmatis (strain ATCC 700084 / mc(2)155) (Mycobacterium smegmatis).
